Auxin biosynthesis in Rhizobium rhizogenes (Agrobacterium rhizogenes)

Class: Plant hormone metabolism

Member: Tryptophan 2-monooxygenase, gene aux1, UniProt Q09109, EC 1.13.12.3
  L-tryptophan + O2 = indole-3-acetamide + CO2 + H2O [RHEA:16165]
  Cofactors: FMN
Member: Indoleacetamide hydrolase, gene aux2, UniProt Q09102, EC 3.5.1.-
  Function: Hydrolyzes indole-3-acetamide (IAM) into indole-3-acetic acid (IAA).
